Pathway figure: Graphical representation of the nrdR/FleQ regulatory pathway in P
Paper: FleQ-Dependent regulation of the ribonucleotide reductase repressor NrdR in Pseudomonas aeruginosa during biofilm growth and infection. Domingo Marchan, et al. Sci Rep. 2025;15(NA). PMC12748703, F8
Candidate Homo sapiens genes, from OCR of the figure and alias matching: CAMP

Caption: Graphical representation of the nrdR/FleQ regulatory pathway in P. aeruginosa PAO1 and G. mellonella. The regulatory pathway is depicted under planktonic growth conditions and during G. mellonella infection. FleQ functions as an activator of both nrdR and flagellar biosynthesis genes (e.g. fleSR, flhA, fliE, fliL, etc.), while simultaneously repressing biofilm formation genes (psl, pel, etc.). FleQ itself is regulated by quorum-sensing (QS) proteins such as Vfr or FleR. During biofilm formation, FleQ and NarL act as repressors of nrdR. Under these conditions, FleQ regulation is influenced by the intracellular concentration of c-di-GMP, which is elevated due to the upregulation of diguanylate cyclase (DGC) by AmrZ and oxidative stress signal (FimS-AlgR). The regulation of nrdA and nrdJ by AlgR is highlighted in boxed sections. At the bottom of the image, the expression levels of ribonucleotide reductase (RNRs) and the fold-change in nrdR gene expression over time are shown. The image was created using BioRender.com
